AHK1 (SGD:S000002231)
Organism: Saccharomyces cerevisiae S288C
Type: Gene Ontology causal activity model

Annotated activities:
- AHK1 has MAP kinase scaffold activity; input HKR1; part of osmosensory signaling pathway via Sho1 osmosensor [PMID 26787842]
- AHK1 has MAP kinase scaffold activity; input SHO1; part of osmosensory signaling pathway via Sho1 osmosensor [PMID 26787842]
- AHK1 has MAP kinase scaffold activity; input PBS2; part of osmosensory signaling pathway via Sho1 osmosensor [PMID 26787842]
- AHK1 has MAP kinase scaffold activity; input STE11; part of osmosensory signaling pathway via Sho1 osmosensor [PMID 26787842]
- AHK1 acts in negative regulation of protein phosphorylation (part of osmosensory signaling pathway via Sho1 osmosensor; input KSS1) [PMID 26787842]
- AHK1 acts in osmosensory signaling pathway via Sho1 osmosensor [PMID 26787842]
Other statements:
- AHK1 has no recorded location [GO_REF:0000015]